EC 2.5.1.18: glutathione transferase (BRENDA) (part 2 of 27)
Substrates and products in Homo sapiens: glutathione + (S,S)-trans-stilbene oxide -> ? [Ivarsson 2007]; glutathione + 1-chloro-2,4-dinitrobenzene -> S-(2,4-dinitrophenyl)glutathione + HCl [Ivarsson 2007, Cho 2007, Zheng 2008, Fujikawa 2008, Huang 2008b, Parker 2008, Kurtovic 2008b, Wu 2007, Jenkins 2008, Pezzola 2010, Blikstad 2008, Shokeer 2010, Wang 2009, Appiah-Opong 2009]; glutathione + acetochlor -> ? [Cho 2007]; glutathione + alachlor -> ? [Cho 2007]; glutathione + atrazine -> ? (high specific activity) [Cho 2007]; does not use acifluorofen, fluorodifen, metochlor, and pretilachlor as a substrate [Cho 2007]; 4-[[(3,4-dinitrophenyl)carbonyl]amino]-2-(6-hydroxy-3-oxo-3H-xanthen-9-yl)benzoic acid + glutathione -> ? [Fujikawa 2008]; 5-[[(3,4-dinitrophenyl)carbonyl]amino]-2-(6-hydroxy-3-oxo-3H-xanthen-9-yl)benzoic acid + glutathione -> ? [Fujikawa 2008]; glutathione + 2-methyl-4-nitrobenzyl alcohol -> ? [Fujikawa 2008]; glutathione + 3,4-dinitrobenzanilide -> ? [Fujikawa 2008]; glutathione + 4-chloro-3-nitroacetophenone -> ? [Fujikawa 2008]; glutathione + 4-chloro-3-nitrobenzophenone -> ? [Fujikawa 2008]; glutathione + 4-fluoro-3-nitrobenzanilide -> ? [Fujikawa 2008]; pentafluorobenzanilide and 4-chloro-3-nitrobenzanilide are no substrates [Fujikawa 2008]; glutathione + 7-chloro-4-nitrobenz-2-oxa-1,3-diazole -> ? [Parker 2008]; glutathione + chlorambucil -> ? [Parker 2008]; glutathione + 1,2-diiodoethane -> ? (best substrate) [Kurtovic 2008b]; glutathione + 1,4-diiodobutane -> ? [Kurtovic 2008b]; glutathione + 1,6-diiodohexane -> ? [Kurtovic 2008b]; glutathione + 1,8-diiodooctane -> ? [Kurtovic 2008b]; glutathione + 1-iodohexane -> ? [Kurtovic 2008b]; glutathione + 3-iodopropylbenzene -> ? [Kurtovic 2008b]; glutathione + 1,2-epoxy-3-(p-nitrophenoxy)propane -> ? [Josephy 2009]; glutathione + 4-nitrobenzyl chloride -> S-(4-nitrobenzyl)glutathione + HCl [Josephy 2009]; glutathione + ethylene diiodide -> ? [Josephy 2009]; GST T1-1 displays both glutathione transferase and glutathione peroxidase enzyme activities, the latter with CuOOH [Josephy 2009]; 1,2-epoxy-3-(4-nitrophenoxy)-propane + glutathione -> ? [Larsson 2010, Shokeer 2010]; 1,3-bis-(2-chloroethyl)-1-nitrosourea + glutathione -> ? [Larsson 2010]; 4-nitrophenethyl bromide + glutathione -> ? [Larsson 2010, Shokeer 2010]; isozyme GSTA4-4 shows high catalytic chemospecificity for alkenals, but negligible stereoselectivity, GSTA4-4 undergoes no enantiospecific induced fit, mechanism of the combination of high substrate chemoselectivity and low substrate stereoselectivity, overview [Balogh 2010]
Substrates and products in Homo sapiens: rac-4-hydroxynonenal + glutathione -> S-[(2S)-3-hydoxy-2-(2-oxoethyl)octyl]glutathione (GSTA1-1 isoform has poor catalytic efficiency with 4-hydroxynonenal, GSTA4-4 has negligible stereoselectivity towards the two 4-hydroxynonenal enantiomers, despite its high catalytic chemospecificity for alkenals; product: product binding, overview) [Balogh 2010]; brostallicin + glutathione -> glutathionyl-brostallicin (isoenzymes GSTP1-1 and GSTM2-2) [Pezzola 2010]; 1-methyl-4-nitro-5-[(4-nitrophenyl)thio]-1H-imidazole + glutathione -> ? [Blikstad 2008]; 4-nitrophenylacetate + glutathione -> ? [Blikstad 2008]; androstenedione + glutathione -> ? [Blikstad 2008]; butyl nitrite + glutathione -> ? [Blikstad 2008]; cumene hydroperoxide + glutathione -> ? [Blikstad 2008, Shokeer 2010]; ethacrynic acid + glutathione -> ? [Blikstad 2008, Board 2013]; nonenal + glutathione -> ? [Blikstad 2008]; phenethyl isothiocyanate + glutathione -> ? [Blikstad 2008, Shokeer 2010]; 4-nitrobenzyl chloride + glutathione -> ? [Shokeer 2010]; allyl isothiocyanate + glutathione -> ? [Shokeer 2010]; benzyl isothiocyanate + glutathione -> ? [Shokeer 2010]; hydrogen peroxide + glutathione -> ? [Shokeer 2010]; substrate specificity, overview. A major structural determinant of substrate recognition is the H-site, which binds the electrophile in proximity to the nucleophilic sulfur of the second substrate glutathione. H-site residue 234 has a key role in governing the activity and substrate selectivity profile of GST T1-1 [Shokeer 2010]; propyl isothiocyanate + glutathione -> ? [Shokeer 2010]; styrene oxide + glutathione -> ? [Shokeer 2010]; tertiary butyl hydroperoxide + glutathione -> ? [Shokeer 2010]; 1,3,5-trinitrobenzene + glutathione -> S-(2,4,6-trinitrocyclohexa-2,5-dien-1-yl)glutathione (an anionic sigma-complex is formed between GSH and 1,3,5-trinitrobenzene and is stabilized by Arg15. The trinitrocyclohexadienate moiety of the sigma-complex binds the H-site where the catalytic residue, Tyr9, was identified to hydrogen bond to an o-nitro group of the sigma-complex) [Gildenhuys 2010]; glutathione + 1-chloro-2,4-dinitrobenzene -> S-(2,4-dinitrophenyl)glutathione + HCl (SNAr reaction between GSH and 1-chloro-2,4-dinitrobenzene. Role of Arg15 in the binding and activation of GSH and in sigma-complex formation, overview) [Gildenhuys 2010]; Arg15, conserved in class alpha GSTs, is located at the interface between the G- and H-sites of the active site where its cationic guanidinium group might play a role in catalysis and ligand binding. Binding of the anionic non-substrate ligand 8-anilino-1-naphthalene sulfonate to the H-site involving residue Arg15. The sigma-complex 5-(2,4,6-trinitrocyclohexa-2,5-dien-1-yl)glutathione is an analogue of the anionic transition state of the SNAr reaction between S-(2,4-dinitrophenyl)glutathione and GSH, docking structure, overview [Gildenhuys 2010]
Substrates and products in Homo sapiens: structure-activity relationships, overview [Yang 2010]; quantitative structure-activity relationship analyses, overview [Appiah-Opong 2009]; 1-chloro-2,4-dinitrobenzene + glutathione -> S-(2,4-dinitrophenyl)glutathione + HCl [Achilonu 2010, Board 2013, Mukanganyama 2011, Chronopoulou 2012a]; 1-chloro-2,4-dinitrobenzene + glutathione -> 2,4-dinitrophenyl-glutathione + HCl [Wang 2011, Board 2013, Koutsoumpli 2012]; 7-chloro-4-nitrobenzo-2-oxa-1,3-diazole + glutathione -> ? [Board 2013]; 1-chloro-2,4-dinitrobenzene + glutathione -> S-(2,4-dinitrophenyl)glutathione + HCl (aromatic substitution) [Norrgard 2011]; aminochrome + glutathione -> ? [Norrgard 2011]; azathioprine + glutathione -> ? (aromatic substitution. Wild-type hGST M2-2 has modest activity with azathioprine, but mutant C87A/C115A/C174A/M212C displays no detectable activity. The azathioprine activity of wild-type hGST M2-2 can be enhanced 30fold by two point mutations of other residues in the active site) [Norrgard 2011]; [(methylamino)[methyl(nitroso)amino]methyl]cyanamide + glutathione -> [bis(methylamino)methyl]cyanamide + S-nitrosoglutathione (transnitrosylation) [Norrgard 2011]; [3-(4-nitrophenyl)oxiran-2-yl]methanol + glutathione -> ? [Norrgard 2011]; monochlorobimane + glutathione -> bimane-glutathione + HCl [Mukanganyama 2011]; monochlorobimane and 1-chloro-2,4-dinitrobenzene are used to determine GST activity [Mukanganyama 2011]; development of analytical quantification assays for pesticides dieldrin and spiromesifen in water with isozyme GSTA1-1, overview [Chronopoulou 2012a]; 1-chloro-2,4-dinitrobenzene + glutathione -> ? [Ahmad 2013]; 4-hydroxy-2-nonenal + glutathione -> ? [Ahmad 2013]; the enzyme also displays glutathione-dependent peroxidase activity toward several lipid hydroperoxides [Ahmad 2013]; dichloroacetate + glutathione -> 2-(glutathion-S-yl)-chloroacetate + HCl [Shroads 2015]; acetyl-gamma-Glu-Cys-Gly + 1-chloro-2,4-dinitrobenzene -> ? (substrate for mutant enzyme I104V/A113V) [Zompra 2016]; gamma-Glu-Cys-Aib + 1-chloro-2,4-dinitrobenzene -> ? (substrate for mutant enzyme I104V/A113V) [Zompra 2016]; gamma-Glu-Cys-Nle + 1-chloro-2,4-dinitrobenzene -> ? (26.4% activity compared to glutathione) [Zompra 2016]; gamma-Glu-Cys-Nva + 1-chloro-2,4-dinitrobenzene -> ? (16% activity compared to glutathione) [Zompra 2016]; gamma-Glu-Cys-Sar + 1-chloro-2,4-dinitrobenzene -> ? (17% activity compared to glutathione) [Zompra 2016]; glutathione + 1-chloro-2,4-dinitrobenzene -> chloride + 2,4-dinitrophenyl-glutathione (100% activity) [Zompra 2016]
Substrates and products in Homo sapiens: Hyp-Cys-Gly + 1-chloro-2,4-dinitrobenzene -> ? (39.5% activity compared to glutathione) [Zompra 2016]; the wild type enzyme shows no activity with acetyl-gamma-Glu-Cys-Gly, gamma-Glu-NMeCys-Gly, gamma-Glu-Cys-Aib, gamma-Glu-Cys-a-t-butyl-Gly, Tic-Cys-Ala, Hyp-Cys-Ala, Gly-Cys-Hyp, Tic-Cys-Aib, Tic-Cys(Acm)-Gly, and Tic-Cys-Sar [Zompra 2016]; NMe-Glu-Cys-Gly + 1-chloro-2,4-dinitrobenzene -> ? (3.9% activity compared to glutathione) [Zompra 2016]; pGlu-Cys-Gly + 1-chloro-2,4-dinitrobenzene -> ? (11.5% activity compared to glutathione) [Zompra 2016]; Pro-Cys-Gly + 1-chloro-2,4-dinitrobenzene -> ? (21.6% activity compared to glutathione) [Zompra 2016]; Sar-Cys-Gly + 1-chloro-2,4-dinitrobenzene -> ? (15.8% activity compared to glutathione) [Zompra 2016]; Tic-Cys-Gly + 1-chloro-2,4-dinitrobenzene -> ? (41.3% activity compared to glutathione) [Zompra 2016]; S-(4-nitrophenacyl)-glutathione -> 4-nitroacetophenone + glutathione [Dai 2019, Xie 2020]
Activators (+) in Homo sapiens: EDTA [Wang 2005]
Inhibitors (-) in Homo sapiens: bromosulfophthalein [Guthenberg 1986, Stockman 1987, Koutsoumpli 2012]; Hematin [Guthenberg 1986, Stockman 1987, Awasthi 1984, Park 2005a]; Tributyltin acetate [Guthenberg 1986, Stockman 1987]; bilirubin (50% inhibition at 0.01-0.02 mM) [Vander Jagt 1985]; Hematin (non competitive with transferase activity) [Vander Jagt 1985]; N-ethylmaleimide (completely inhibits form IX and X at 20 mM after 30 min, but not forms I-VIII) [Vander Jagt 1985]; N-ethylmaleimide (complete loss of activity after 30 min at 5 mM) [Rogerson 1984]; bromosulfophthalein (inhibits only minor form, but not major form) [Awasthi 1984]; bilirubin (no inhibitor, bilirubin binding site is different from catalytic site) [Vander Jagt 1981]; S-Methylglutathione (competitive) [Vander Jagt 1981]; S-(2,4-dinitrophenyl)glutathione (product inhibition) [Caccuri 1996]; S-hexylglutathione [Berhane 1994]; S-(4-azidophenacryl)-glutathione (competitive inhibitor, 27% loss of activity after 5 min) [Whalen 1996]; S-(2,4-dinitrophenyl)GSH [Park 2005a]; S-methyl-GSH [Park 2005a]; Prostaglandins (isozyme GST P1-1 forms covalent complexes with cyclopentenone prostaglandins, i.e. cyPG 15-deoxy-DELTA12,14-PGJ2 and biotinylated 15d-PGJ2, mass spectrometry analysis, overview, irreversible inhibition) [Sanchez-Gomez 2007]; (+)-catechin hydrate (inhibition of isozymes GST M1-1 and M2-2) [Hayeshi 2007]; curcumin (inhibition of isozymes GST A1-1, A2-2, M1-1, M2-2, and P1-1) [Hayeshi 2007]; daidzein (inhibition of isozymes GST A1-1, M1-1, and P1-1) [Hayeshi 2007]; ellagic acid (inhibition of isozymes GST A1-1, A2-2, M1-1, M2-2, and P1-1, effects on substrate kinetics, overview) [Hayeshi 2007]; ferulic acid (inhibition of isozyme GST M1-1) [Hayeshi 2007]; genistein (inhibition of isozymes GST M1-1 and M2-2) [Hayeshi 2007]; kaempferol (inhibition of isozymes GST M1-1 and M2-2) [Hayeshi 2007]; quercetin (inhibition of isozymes GST M1-1 and M2-2) [Hayeshi 2007]; resveratrol (inhibition of isozymes GST A2-2, M1-1, M2-2, and P1-1) [Hayeshi 2007]; 2-(7-nitro-2,1,3-benzoxadiazol-4-ylthio)imidazole [Ricci 2005]; 3-(7-nitro-2,1,3-benzoxadiazol-4-ylthio)propionic acid [Ricci 2005]; 4-(7-nitro-2,1,3-benzoxadiazol-4-ylthio)butanol [Ricci 2005]; 6-(7-nitro-2,1,3-benzoxadiazol-4-ylamino)hexanol [Ricci 2005]; 6-(7-nitro-2,1,3-benzoxadiazol-4-ylthio)hexanol [Ricci 2005]; 7-nitro-2,1,3-benzoxadiazole derivatives (non-GSH peptidomimetic compounds, suicide inhibitors of the enzyme, binding structure and mechanism, overview, the compounds show strong GST inhibition and accumulation in tumor cells avoiding the extrusion mechanisms mediated by the multidrug resistance protein pumps) [Ricci 2005]
Inhibitors (-) in Homo sapiens: chlorambucil (very poor inhibitor of the enzyme in contrast to ethacrynic acid) [Parker 2008]; Ethacrynic acid [Parker 2008]; N-acetyl-p-benzoquinoneimine (concentration-dependent inhibition) [Jenkins 2008]; S-hexyl glutathione [Josephy 2009]; 1-chloro-2,4-dinitrobenzene (competitive inhibition by the substrate) [Pezzola 2010]; 4-(acryloylamino)-N-(5-[[5-([5-[(2-carbamimidamidoethyl)carbamoyl]-1-methyl-1H-pyrrol-3-yl]carbamoyl)-1-methyl-1H-pyrrol-3-yl]carbamoyl]-1-methyl-1H-pyrrol-3-yl)-1-methyl-1H-pyrrole-2-carboxamide (a brostallicin derivative, the debrominated derivative of brostallicin is almost completely ineffective as an inhibitor of GSTP1-1) [Pezzola 2010]; 4-[(2-bromoacryloyl)amino]-N-(5-[[5-([5-[(2-carbamimidamidoethyl)carbamoyl]-1-methyl-1H-pyrrol-3-yl]carbamoyl)-1-methyl-1H-pyrrol-3-yl]carbamoyl]-1-methyl-1H-pyrrol-3-yl)-1-methyl-1H-pyrrole-2-carboxamide (i.e. brostallicin, mixed-type inhibition, inhibits GSTP1-1 and GSTM2-2, thereby being much more efficient in inhibiting GSTM2-2 than in inhibiting GSTP1-1. Brostallicin sensitivity for brostallicin is higher in cells overexpressing either the GST-pi or the GST-mu gene) [Pezzola 2010]; glutathione (competitive inhibition by the substrate) [Pezzola 2010]; L-g-glutamyl-S-[3-([5-[(5-[[5-([5-[(2-carbamimidamidoethyl)carbamoyl]-1-methyl-1H-pyrrol-3-yl]carbamoyl)-1-methyl-1H-pyrrol-3-yl]carbamoyl]-1-methyl-1H-pyrrol-3-yl)carbamoyl]-1-methyl-1H-pyrrol-3-yl]amino)-2-hydroxy-3-oxopropyl]-L-cysteinylglycine (a brostallicin derivative, inhibits GSTP1-1 and GSTM2-2) [Pezzola 2010]; L-g-glutamyl-S-[3-([5-[(5-[[5-([5-[(2-carbamimidamidoethyl)carbamoyl]-1-methyl-1H-pyrrol-3-yl]carbamoyl)-1-methyl-1H-pyrrol-3-yl]carbamoyl]-1-methyl-1H-pyrrol-3-yl)carbamoyl]-1-methyl-1H-pyrrol-3-yl]amino)-3-oxo-2-(phosphonooxy)propyl]-L-cysteinylglycine (a brostallicin derivative, inhibits GSTP1-1 and GSTM2-2) [Pezzola 2010]; S-hexylglutathione (binding structure, overview) [Gildenhuys 2010]; (2Z)-2-[(4-methoxyphenyl)carbonyl]-3-(2,3,4-trimethoxyphenyl)prop-2-enoic acid [Wang 2009]; (2Z)-2-[(4-methylphenyl)carbonyl]-3-(2,3,4-trimethoxyphenyl)prop-2-enoic acid [Wang 2009]; (2Z)-2-[(4-methylphenyl)carbonyl]-3-phenylprop-2-enoic acid (8.1% inhibition at 0.02 mM) [Wang 2009]; (2Z)-3-(1,3-benzodioxol-5-yl)-2-[(4-methoxyphenyl)carbonyl]prop-2-enoic acid (10% inhibition at 0.02 mM) [Wang 2009]; (2Z)-3-(1,3-benzodioxol-5-yl)-2-[(4-methylphenyl)carbonyl]prop-2-enoic acid (9.6% inhibition at 0.02 mM) [Wang 2009]
Inhibitors (-) in Homo sapiens: (2Z)-3-(2-methylphenyl)-2-[(4-methylphenyl)carbonyl]prop-2-enoic acid (9.3% inhibition at 0.02 mM) [Wang 2009]; (2Z)-3-(3,4-dihydroxyphenyl)-2-[(4-methoxyphenyl)carbonyl]prop-2-enoic acid [Wang 2009]; (2Z)-3-(3,4-dihydroxyphenyl)-2-[(4-methylphenyl)carbonyl]prop-2-enoic acid [Wang 2009]; (2Z)-3-(3-hydroxyphenyl)-2-[(4-methoxyphenyl)carbonyl]prop-2-enoic acid (6.6% inhibition at 0.02 mM) [Wang 2009]; (2Z)-3-(3-hydroxyphenyl)-2-[(4-methylphenyl)carbonyl]prop-2-enoic acid (13.9% inhibition at 0.02 mM) [Wang 2009]; (2Z)-3-(3-methoxyphenyl)-2-[(4-methylphenyl)carbonyl]prop-2-enoic acid (19.0% inhibition at 0.02 mM) [Wang 2009]; (2Z)-3-(4-chlorophenyl)-2-[(4-methoxyphenyl)carbonyl]prop-2-enoic acid (14.4% inhibition at 0.02 mM) [Wang 2009]; (2Z)-3-(4-chlorophenyl)-2-[(4-methylphenyl)carbonyl]prop-2-enoic acid (14.4% inhibition at 0.02 mM) [Wang 2009]; (2Z)-3-(4-fluorophenyl)-2-[(4-methylphenyl)carbonyl]prop-2-enoic acid [Wang 2009]; (2Z)-3-(4-hydroxy-3-methoxyphenyl)-2-[(4-methylphenyl)carbonyl]prop-2-enoic acid (8.8% inhibition at 0.02 mM) [Wang 2009]; (2Z)-3-(4-hydroxyphenyl)-2-[(4-methylphenyl)carbonyl]prop-2-enoic acid (12.5% inhibition at 0.02 mM) [Wang 2009]; (2Z)-3-(4-methoxyphenyl)-2-[(4-methylphenyl)carbonyl]prop-2-enoic acid [Wang 2009]; (2Z)-3-(4-methylphenyl)-2-[(4-methylphenyl)carbonyl]prop-2-enoic acid [Wang 2009]; (2Z)-3-[4-(dimethylamino)phenyl]-2-[(4-methylphenyl)carbonyl]prop-2-enoic acid (9.3% inhibition at 0.02 mM) [Wang 2009]; Ethacrynic acid (88.6% inhibition at 0.02 mM) [Wang 2009]; inhibitory potencies of chalcone derivatives on GSTP1-1, molecular modeling, overview. No or poor inhibition by I-02, I-03, I-10, I-13, I-14, I-15, and I-16 [Wang 2009]; 5-[2,3-dichloro-4-(2-methylene-1-oxobutyl)phenoxymethyl]-3-(4-chlorobenzyl)-1,2,4-oxadiazol [Yang 2010]; 5-[2,3-dichloro-4-(2-methylene-1-oxobutyl)phenoxymethyl]-3-(4-fluorophenyl)-1,2,4-oxadiazol [Yang 2010]; 5-[2,3-dichloro-4-(2-methylene-1-oxobutyl)phenoxymethyl]-3-(4-methoxyphenyl)-1,2,4-oxadiazol [Yang 2010]; 5-[2,3-dichloro-4-(2-methylene-1-oxobutyl)phenoxymethyl]-3-(4-nitrobenzyl)-1,2,4-oxadiazol [Yang 2010]; 5-[2,3-dichloro-4-(2-methylene-1-oxobutyl)phenoxymethyl]-3-(4-trifluoromethylphenyl)-1,2,4-oxadiazol [Yang 2010]; 5-[2,3-dichloro-4-(2-methylene-1-oxobutyl)phenoxymethyl]-3-methyl-1,2,4-oxadiazol [Yang 2010]; 5-[2,3-dichloro-4-(2-methylene-1-oxobutyl)phenoxymethyl]-3-phenyl-1,2,4-oxadiazol [Yang 2010]; 5-[2,3-dimethyl-4-(2-methylene-1-oxopropyl)phenoxymethyl]-3-(4-chlorobenzyl)-1,2,4-oxadiazol [Yang 2010]
Inhibitors (-) in Homo sapiens: 5-[2,3-dimethyl-4-(2-methylene-1-oxopropyl)phenoxymethyl]-3-(4-fluorophenyl)-1,2,4-oxadiazol [Yang 2010]; 5-[2,3-dimethyl-4-(2-methylene-1-oxopropyl)phenoxymethyl]-3-(4-hydroxyphenyl)-1,2,4-oxadiazol [Yang 2010]; 5-[2,3-dimethyl-4-(2-methylene-1-oxopropyl)phenoxymethyl]-3-(4-nitrobenzyl)-1,2,4-oxadiazol [Yang 2010]; 5-[2,3-dimethyl-4-(2-methylene-1-oxopropyl)phenoxymethyl]-3-(4-trifluoromethylphenyl)-1,2,4-oxadiazol [Yang 2010]; 5-[2,3-dimethyl-4-(2-methylene-1-oxopropyl)phenoxymethyl]-3-methyl-1,2,4-oxadiazol [Yang 2010]; 5-[2,3-dimethyl-4-(2-methylene-1-oxopropyl)phenoxymethyl]-3-phenyl-1,2,4-oxadiazol [Yang 2010]; 5-[3-bromo-4-(2-methylene-1-oxopropyl)phenoxymethyl]-3-(4-fluorophenyl)-1,2,4-oxadiazol [Yang 2010]; 5-[3-bromo-4-(2-methylene-1-oxopropyl)phenoxymethyl]-3-(4-trifluoromethylphenyl)-1,2,4-oxadiazol [Yang 2010]; 5-[3-bromo-4-(2-methylene-1-oxopropyl)phenoxymethyl]-3-methyl-1,2,4-oxadiazol [Yang 2010]; 5-[3-bromo-4-(2-methylene-1-oxopropyl)phenoxymethyl]-3-phenyl-1,2,4-oxadiazol [Yang 2010]; 5-[3-chloro-4-(2-methylene-1-oxopropyl)phenoxymethyl]-3-(4-fluorophenyl)-1,2,4-oxadiazol [Yang 2010]; 5-[3-chloro-4-(2-methylene-1-oxopropyl)phenoxymethyl]-3-(4-trifluoromethylphenyl)-1,2,4-oxadiazol [Yang 2010]; 5-[3-chloro-4-(2-methylene-1-oxopropyl)phenoxymethyl]-3-methyl-1,2,4-oxadiazol [Yang 2010]; 5-[3-chloro-4-(2-methylene-1-oxopropyl)phenoxymethyl]-3-phenyl-1,2,4-oxadiazol [Yang 2010]; 5-[3-methyl-4-(2-methylene-1-oxopropyl)phenoxymethyl]-3-(4-fluorophenyl)-1,2,4-oxadiazol [Yang 2010]; 5-[3-methyl-4-(2-methylene-1-oxopropyl)phenoxymethyl]-3-(4-hydroxyphenyl)-1,2,4-oxadiazol [Yang 2010]; 5-[3-methyl-4-(2-methylene-1-oxopropyl)phenoxymethyl]-3-(4-nitrobenzyl)-1,2,4-oxadiazol [Yang 2010]; 5-[3-methyl-4-(2-methylene-1-oxopropyl)phenoxymethyl]-3-(4-trifluoromethylphenyl)-1,2,4-oxadiazol [Yang 2010]; 5-[3-methyl-4-(2-methylene-1-oxopropyl)phenoxymethyl]-3-methyl-1,2,4-oxadiazole [Yang 2010]; 5-[3-methyl-4-(2-methylene-1-oxopropyl)phenoxymethyl]-3-phenyl-1,2,4-oxadiazole [Yang 2010]; Ethacrynic acid (inhibits isozyme GSTP1-1) [Yang 2010]; antitumor and antirpoliferative activities of inhibitors versus cancer cell lines, overview [Yang 2010]; 1,4-pentadiene-3-one (curcumin derivative) [Appiah-Opong 2009]; 2,5-dibenzylidenecyclopentanone (curcumin derivative) [Appiah-Opong 2009]; 2,6-dibenzylidenecyclohexanone (curcumin derivative) [Appiah-Opong 2009]; curcumin (a promising chemotherapeutic agent, inhibits human GSTA1-1, GSTM1-1, and GSTP1-1 isoenzymes) [Appiah-Opong 2009]
Inhibitors (-) in Homo sapiens: construction of three series of curcumin derivatives, inhibitory potencies on GSt isozymes, overview [Appiah-Opong 2009]; Dichloroacetic acid (i.e. DC, used to treat lactic acidosis and has also been proposed as a novel anticancer agent is both a substrate and a mechanism-based inactivator of GSTZ1-1. Treatment with DCA progressively inactivates GSTZ1-1 and increases the elimination half-life of subsequent doses of DCA. recombinant GSTZ1*A protein is relatively resistant to DCA mediated inactivation when compared with the other isoforms) [Board 2013]; (2R,3S)-2-(3,4-dihydroxyphenyl)-3,4-dihydro-2H-chromene-3,5,7-triol (a coumaroflavan from Treculia africana, 26% total inhibition at 0.033 mM) [Mukanganyama 2011]; (4S,6Z,10Z,11aS)-4-ethoxy-6-(hydroxymethyl)-3-methylidene-10-propoxy-3a,4,5,8,9,11a-hexahydrocyclodeca[b]furan-2(3H)-one (a sesquiterpene lactone from Dicoma anomala collected from Namibia, 75% total inhibition at 0.033 mM) [Mukanganyama 2011]; 1,7-dihydroxyanthracen-9(10H)-one (a xanthone from Mammea africana, 21% total inhibition at 0.033 mM) [Mukanganyama 2011]; 2-hydroxyanthracen-9(10H)-one (a xanthone Mammea from africana, 38% total inhibition at 0.033 mM) [Mukanganyama 2011]; 3-(3,4-dihydroxybenzoyl)-4-hydroxy-8-methyl-1,5,7-tris(3-methylbut-2-en-1-yl)-8-(4-methylpent-3-en-1-yl)bicyclo[3.3.1]non-3-ene-2,9-dione (a benzophenone Garcinia smeathmannii, 41% total inhibition at 0.033 mM) [Mukanganyama 2011]; 3-ethyl-2-oxo-3,3a,7a,9b-tetrahydro-2H,4aH-1,4,5-trioxadicyclopenta[a,hi]indene-7-carboxylic acid (an iridoid from Plumeeria rubra, 51% total inhibition at 0.033 mM) [Mukanganyama 2011]; 4-[3-(5,5-dimethyl-4-oxo-4,5-dihydrofuran-2-yl)-3-hydroxybutoxy]-7H-furo[3,2-g]chromen-7-one (a furocoumarin from Dorstenia elliptica, 34% total inhibition at 0.033 mM) [Mukanganyama 2011]; 5,7-dihydroxy-6-(2-hydroxybutanoyl)-8-(3-methylbut-2-en-1-yl)-4-propyl-2H-chromen-2-one (a coumarin from Mammea africana, 33% total inhibition at 0.033 mM) [Mukanganyama 2011]; 5,8-dihydroxy-1-(hydroxymethyl)naphtho[2,3-c]furan-4,9-dione (an isofuranonaphthoquinone from Bulbine frutescens, the mode of inhibition is mixed, partial (G site) and noncompetitive (H site), 68% total inhibition at 0.033 mM) [Mukanganyama 2011]; 6-butanoyl-5,7-dihydroxy-4-phenyl-2H-chromen-2-one (a coumarin from Mammea africana, 23% total inhibition at 0.033 mM) [Mukanganyama 2011]; 1-methyl-2-[((2-nitrobenzyl)sulfonyl)]-1H-pyrrole (44.3% inhibition at 0.1 mM) [Koutsoumpli 2012]
Inhibitors (-) in Homo sapiens: 1-methyl-2-[(2-nitrobenzyl)sulfanyl]-1H-pyrrole [Koutsoumpli 2012]; 2-([(1-methyl-1H-pyrrol-2-yl)sulfonyl]methyl)-N-((1E)-[4-(trifluoromethyl)phenyl]methylene)aniline (68.4% inhibition at 0.1 mM) [Koutsoumpli 2012]; 2-([(1-methyl-1H-pyrrol-2-yl)sulfonyl]methyl)-N-[(1E)-(4-nitrophenyl)methylene]aniline (90.0% inhibition at 0.1 mM) [Koutsoumpli 2012]; 2-([(1-methyl-1H-pyrrol-2-yl)sulfonyl]methyl)-N-[(1E)-(phenyl)methylene]aniline (30.2% inhibition at 0.1 mM) [Koutsoumpli 2012]; 2-([(1-methyl-1H-pyrrol-2-yl)sulfonyl]methyl)-N-[(1E)-1H-pyrrol-2-ylmethylene]aniline (36.0% inhibition at 0.1 mM) [Koutsoumpli 2012]; 2-[(1-methyl-1H-pyrrol-2-ylsulfonyl)methyl]aniline (28.0% inhibition at 0.1 mM) [Koutsoumpli 2012]; synthesis, screening, and potencies of 2-(pyrrolesulfonylmethyl)-N-arylimines as inhibitors of human glutathione transferase A1-1, in silico molecular docking analysis and molecular modeling, overview [Koutsoumpli 2012]; N-((1E)-[4-(dimethylamino)phenyl]methylene)-2-([(1-methyl-1H-pyrrol-2-yl)sulfonyl]methyl)aniline (78.9% inhibition at 0.1 mM) [Koutsoumpli 2012]; N-[(1E)-(2-chlorophenyl)methylene]-2-([(1-methyl-1H-pyrrol-2-yl)sulfonyl]methyl)aniline (88.8% inhibition at 0.1 mM) [Koutsoumpli 2012]; N-[(1E)-(4-chlorophenyl)methylene]-2-([(1-methyl-1H-pyrrol-2-yl)sulfonyl]methyl)aniline (60.4% inhibition at 0.1 mM) [Koutsoumpli 2012]; N-[(1E)-(4-fluorophenyl)methylene]-2-([(1-methyl-1H-pyrrol-2-yl)sulfonyl]methyl)aniline (37.1% inhibition at 0.1 mM) [Koutsoumpli 2012]; N-[(1E)-(5-bromo-2-methoxyphenyl)methylene]-2-([(1-methyl-1H-pyrrol-2-yl)sulfonyl]methyl)aniline (646% inhibition at 0.1 mM) [Koutsoumpli 2012]; dieldrin (a potent reversible inhibitor toward hGSTA1-1, mixed-type inhibition, dieldrin binds specifically to the enzyme presumably at a position that partially overlaps with both the G- and H-site, a site distinct from binding of spiromesifen, binding structure overview) [Chronopoulou 2012a]; hGSTA1-1 is more susceptible to inhibition by pesticides than other isoenzymes. In silico docking analysis and kinetic inhibition studies, overview [Chronopoulou 2012a]; spiromesifen (a potent reversible inhibitor toward hGSTA1-1, mixed-type inhibition, spiromesifen binds specifically to the enzyme presumably at a position that partially overlaps with both the G- and H-site, a site distinct from binding of dieldrin, binding structure overview) [Chronopoulou 2012a]; gamma-Glu-Cys(Acm)-Gly (85.2% remaining activity at 0.0003 mM) [Zompra 2016]

References:
[Guthenberg 1986] Guthenberg, C.; Warholm, M.; Rane, A.; Mannervik, B. Two distinct forms of glutathione transferase from human foetal liver. Purification and comparison with isoenzymes isolated from adult liver and placenta (1986), Biochem. J., 235, 741-745.
[Stockman 1987] Stockman, P.K.; McLellan, L.I.; Hayes, J.D. Characterization of the basic glutathione S-transferase B1 and B2 subunits from human liver (1987), Biochem. J., 244, 55-61.
[Vander Jagt 1985] Vander Jagt, D.L.; Hunsaker, L.A.; Garcia, K.B.; Royer, R.E. Isolation and characterization of the multiple glutathione S-transferases from human liver. Evidence for unique heme-binding sites (1985), J. Biol. Chem., 260, 11603-11610.
[Rogerson 1984] Rogerson, K.S.; Mitchell, D.; Lawton, A.; Ibbotson, R.; Cotton, W.; Strange, R.C. Studies on the glutathione S-transferase of human platelets (1984), Biochem. Biophys. Res. Commun., 122, 407-412.
[Awasthi 1984] Awasthi, Y.C.; Singh, S.V. Purification and characterization of a new form of glutathione S-transferase from human erythrocytes (1984), Biochem. Biophys. Res. Commun., 125, 1053-1060.
[Vander Jagt 1981] Vander Jagt, D.L.; Wilson, S.P.; Heidrich, J.E. Purification and bilirubin binding properties of glutathione S-transferase from human placenta (1981), FEBS Lett., 136, 319-321.
[Caccuri 1996] Caccuri, A.M.; Ascenzi, P.; Antonini, G.; Parker, M.W.; Oakley, A.J.; Chiessi, E.; Nuccetelli, M.; Battistoni, A.; Bellizia, A.; Ricci, G. Structural flexibility modulates the activity of human glutathione transferase P1-1. Influence of a poor co-substrate on dynamics and kinetics of human glutathione transferase (1996), J. Biol. Chem., 271, 16193-16198.
[Berhane 1994] Berhane, K.; Widersten, M.; Engstroem, A.; Kozarich, J.W.; Mannervik, B. Detoxication of base propenals and other alpha,beta-unsaturated aldehyde products of radical reactions and lipid peroxidation by human glutathione transferases (1994), Proc. Natl. Acad. Sci. USA, 91, 1480-1484.
[Whalen 1996] Whalen, R.; Kempner, E.S.; Boyer, T.D. Structural studies of a human pi class glutathione S-transferase. Photoaffinity labeling of the active site and target size analysis (1996), Biochem. Pharmacol., 52, 281-288.
[Park 2005a] Park, H.J.; Koh, J.U.; Ahn, S.Y.; Kong, K.H. Functional studies of tyrosine 108 residue in the active site of human glutathione S-transferase P1-1 (2005), Bull. Korean Chem. Soc., 26, 433-439.
[Sanchez-Gomez 2007] Sanchez-Gomez, F.J.; Gayarre, J.; Avellano, M.I.; Perez-Sala, D. Direct evidence for the covalent modification of glutathione-S-transferase P1-1 by electrophilic prostaglandins: implications for enzyme inactivation and cell survival (2007), Arch. Biochem. Biophys., 457, 150-159.
[Hayeshi 2007] Hayeshi, R.; Mutingwende, I.; Mavengere, W.; Masiyanise, V.; Mukanganyama, S. The inhibition of human glutathione S-transferases activity by plant polyphenolic compounds ellagic acid and curcumin (2007), Food Chem. Toxicol., 45, 286-295.
[Wang 2005] Wang, L.; Xu, J.; Ji, C.; Gu, S.; Lv, Y.; Li, S.; Xu, Y.; Xie, Y.; Mao, Y. Cloning, expression and characterization of human glutathione S-transferase Omega 2 (2005), Int. J. Mol. Med., 16, 19-27.
[Ricci 2005] Ricci, G.; De Maria, F.; Antonini, G.; Turella, P.; Bullo, A.; Stella, L.; Filomeni, G.; Federici, G.; Caccuri, A.M. 7-Nitro-2,1,3-benzoxadiazole derivatives, a new class of suicide inhibitors for glutathione S-transferases. Mechanism of action of potential anticancer drugs (2005), J. Biol. Chem., 280, 26397-26405.
[Ivarsson 2007] Ivarsson, Y.; Norrgard, M.A.; Hellman, U.; Mannervik, B. Engineering the enantioselectivity of glutathione transferase by combined active-site mutations and chemical modifications (2007), Biochim. Biophys. Acta, 1770, 1374-1381.
[Cho 2007] Cho, H.Y.; Kong, K.H. Study on the biochemical characterization of herbicide detoxification enzyme, glutathione S-transferase (2007), Biofactors, 30, 281-287.
[Zheng 2008] Zheng, K.; Board, P.G.; Fei, X.; Sun, Y.; Lv, S.; Yan, G.; Liu, J.; Shen, J.; Luo, G. A novel selenium-containing glutathione transferase zeta1-1, the activity of which surpasses the level of some native glutathione peroxidases (2008), Int. J. Biochem. Cell Biol., 40, 2090-2097.
[Fujikawa 2008] Fujikawa, Y.; Urano, Y.; Komatsu, T.; Hanaoka, K.; Kojima, H.; Terai, T.; Inoue, H.; Nagano, T. Design and synthesis of highly sensitive fluorogenic substrates for glutathione S-transferase and application for activity imaging in living cells (2008), J. Am. Chem. Soc., 130, 14533-14543.
[Huang 2008b] Huang, Y.C.; Misquitta, S.; Blond, S.Y.; Adams, E.; Colman, R.F. Catalytically active monomer of glutathione S-transferase pi and key residues involved in the electrostatic interaction between subunits (2008), J. Biol. Chem., 283, 32880-32888.
[Parker 2008] Parker, L.J.; Ciccone, S.; Italiano, L.C.; Primavera, A.; Oakley, A.J.; Morton, C.J.; Hancock, N.C.; Bello, M.L.; Parker, M.W. The anti-cancer drug chlorambucil as a substrate for the human polymorphic enzyme glutathione transferase P1-1: kinetic properties and crystallographic characterisation of allelic variants (2008), J. Mol. Biol., 380, 131-144.
[Kurtovic 2008b] Kurtovic, S.; Shokeer, A.; Mannervik, B. Diverging catalytic capacities and selectivity profiles with haloalkane substrates of chimeric alpha class glutathione transferases (2008), Protein Eng. Des. Sel., 21, 329-341.
[Wu 2007] Wu, Y.; Shen, J.; Yin, Z. Expression, purification and functional analysis of hexahistidine-tagged human glutathione S-transferase P1-1 and its cysteinyl mutants (2007), Protein J., 26, 359-370.
[Jenkins 2008] Jenkins, R.E.; Kitteringham, N.R.; Goldring, C.E.; Dowdall, S.M.; Hamlett, J.; Lane, C.S.; Boerma, J.S.; Vermeulen, N.P.; Park, B.K. Glutathione-S-transferase pi as a model protein for the characterisation of chemically reactive metabolites (2008), Proteomics, 8, 301-315.
[Josephy 2009] Josephy, P.D.; Kent, M.; Mannervik, B. Single-nucleotide polymorphic variants of human glutathione transferase T1-1 differ in stability and functional properties (2009), Arch. Biochem. Biophys., 490, 24-29.
[Larsson 2010] Larsson, A.K.; Shokeer, A.; Mannervik, B. Molecular evolution of theta-class glutathione transferase for enhanced activity with the anticancer drug 1,3-bis-(2-chloroethyl)-1-nitrosourea and other alkylating agents (2010), Arch. Biochem. Biophys., 497, 28-34.
[Balogh 2010] Balogh, L.M.; Le Trong, I.; Kripps, K.A.; Shireman, L.M.; Stenkamp, R.E.; Zhang, W.; Mannervik, B.; Atkins, W.M. Substrate specificity combined with stereopromiscuity in glutathione transferase A4-4-dependent metabolism of 4-hydroxynonenal (2010), Biochemistry, 49, 1541-1548.
[Pezzola 2010] Pezzola, S.; Antonini, G.; Geroni, C.; Beria, I.; Colombo, M.; Broggini, M.; Mongelli, N.; Leboffe, L.; MacArthur, R.; Mozzi, A.F.; Federici, G.; Caccuri, A.M. Role of glutathione transferases in the mechanism of brostallicin activation (2010), Biochemistry, 49, 226-235.
[Blikstad 2008] Blikstad, C.; Shokeer, A.; Kurtovic, S.; Mannervik, B. Emergence of a novel highly specific and catalytically efficient enzyme from a naturally promiscuous glutathione transferase (2008), Biochim. Biophys. Acta, 1780, 1458-1463.
[Shokeer 2010] Shokeer, A.; Mannervik, B. Residue 234 is a master switch of the alternative-substrate activity profile of human and rodent theta class glutathione transferase T1-1 (2010), Biochim. Biophys. Acta, 1800, 466-473.
[Gildenhuys 2010] Gildenhuys, S.; Dobreva, M.; Kinsley, N.; Sayed, Y.; Burke, J.; Pelly, S.; Gordon, G.P.; Sayed, M.; Sewell, T.; Dirr, H.W. Arginine 15 stabilizes an S(N)Ar reaction transition state and the binding of anionic ligands at the active site of human glutathione transferase A1-1 (2010), Biophys. Chem., 146, 118-125.
[Wang 2009] Wang, J.; Wang, S.; Song, D.; Zhao, D.; Sha, Y.; Jiang, Y.; Jing, Y.; Cheng, M. Chalcone derivatives inhibit glutathione S-transferase P1-1 activity: insights into the interaction mode of alpha, beta-unsaturated carbonyl compounds (2009), Chem. Biol. Drug Des., 73, 511-514.
[Yang 2010] Yang, X.; Liu, G.; Li, H.; Zhang, Y.; Song, D.; Li, C.; Wang, R.; Liu, B.; Liang, W.; Jing, Y.; Zhao, G. Novel oxadiazole analogues derived from ethacrynic acid: design, synthesis, and structure-activity relationships in inhibiting the activity of glutathione S-transferase P1-1 and cancer cell proliferation (2010), J. Med. Chem., 53, 1015-1022.
[Appiah-Opong 2009] Appiah-Opong, R.; Commandeur, J.N.; Istyastono, E.; Bogaards, J.J.; Vermeulen, N.P. Inhibition of human glutathione S-transferases by curcumin and analogues (2009), Xenobiotica, 39, 302-311.
[Achilonu 2010] Achilonu, I.; Gildenhuys, S.; Fisher, L.; Burke, J.; Fanucchi, S.; Sewell, B.T.; Fernandes, M.; Dirr, H.W. The role of a topologically conserved isoleucine in glutathione transferase structure, stability and function (2010), Acta Crystallogr. Sect. F, 66, 776-780.
[Wang 2011] Wang, B.; Peng, Y.; Zhang, T.; Ding, J. Crystal structures and kinetic studies of human Kappa class glutathione transferase provide insights into the catalytic mechanism (2011), Biochem. J., 439, 215-225.
[Board 2013] Board, P.; Menon, D. Glutathione transferases, regulators of cellular metabolism and physiology (2013), Biochim. Biophys. Acta, 1830, 3267-3288.
[Norrgard 2011] Norrgard, M.A.; Hellman, U.; Mannervik, B. Cys-X scanning for expansion of active-site residues and modulation of catalytic functions in a glutathione transferase (2011), J. Biol. Chem., 286, 16871-16878.
[Mukanganyama 2011] Mukanganyama, S.; Bezabih, M.; Robert, M.; Ngadjui, B.T.; Kapche, G.F.; Ngandeu, F.; Abegaz, B. The evaluation of novel natural products as inhibitors of human glutathione transferase P1-1 (2011), J. Enzyme Inhib. Med. Chem., 26, 460-467.
[Koutsoumpli 2012] Koutsoumpli, G.E.; Dimaki, V.D.; Thireou, T.N.; Eliopoulos, E.E.; Labrou, N.E.; Varvounis, G.I.; Clonis, Y.D. Synthesis and study of 2-(pyrrolesulfonylmethyl)-N-arylimines: a new class of inhibitors for human glutathione transferase A1-1 (2012), J. Med. Chem., 55, 6802-6813.
[Chronopoulou 2012a] Chronopoulou, E.; Papageorgiou, A.; Markoglou, A.; Labrou, N. Inhibition of human glutathione transferases by pesticides: development of a simple analytical assay for the quantification of pesticides in water (2012), J. Mol. Catal. B, 81, 43-51.
[Ahmad 2013] Ahmad, S.; Niegowski, D.; Wetterholm, A.; Haeggstroem, J.Z.; Morgenstern, R.; Rinaldo-Matthis, A. Catalytic characterization of human microsomal glutathione S-transferase 2: identification of rate-limiting steps (2013), Biochemistry, 52, 1755-1764.
[Shroads 2015] Shroads, A.L.; Coats, B.S.; Langaee, T.; Shuster, J.J.; Stacpoole, P.W. Chloral hydrate, through biotransformation to dichloroacetate, inhibits maleylacetoacetate isomerase and tyrosine catabolism in humans (2015), Drug Metab. Pers. Ther., 30, 49-55 .
[Zompra 2016] Zompra, A.; Georgakis, N.; Pappa, E.; Thireou, T.; Eliopoulos, E.; Labrou, N.; Cordopatis, P.; Clonis, Y. Glutathione analogues as substrates or inhibitors that discriminate between allozymes of the MDR-involved human glutathione transferase P1-1 (2016), Biopolymers, 106, 330-344 .
[Dai 2019] Dai, W.; Samanta, S.; Xue, D.; Petrunak, E.M.; Stuckey, J.A.; Han, Y.; Sun, D.; Wu, Y.; Neamati, N. Structure-based design of N-(5-phenylthiazol-2-yl)acrylamides as novel and potent glutathione S-transferase omega 1 inhibitors (2019), J. Med. Chem., 62, 3068-3087 .
[Xie 2020] Xie, Y.; Tummala, P.; Oakley, A.J.; Deora, G.S.; Nakano, Y.; Rooke, M.; Cuellar, M.E.; Strasser, J.M.; Dahlin, J.L.; Walters, M.A.; Casarotto, M.G.; Board, P.G.; Baell, J.B. Development of benzenesulfonamide derivatives as potent glutathione transferase omega-1 inhibitors (2020), J. Med. Chem., 63, 2894-2914 .